MNXR187966: reaction in the MetaNetX namespace

Reaction: (S)-1-hydroxy-N-methylcanadine (MNXM1372180) + Flavin (MNXM729101) + H2O (WATER) = Reduced flavin (MNXM728242) + (S)-cis-N-methylcanadine (MNXM732956) + O2 (MNXM735438)
Not balanced or not checked.
Compounds:
- (S)-1-hydroxy-N-methylcanadine (MNXM1372180; chebi:141633), C21H24NO5, charge 1, SMILES COC1=CC=C2C[C@H]3C4=C(O)C5=C(C=C4CC[N+]3(C)CC2=C1OC)OCO5
- Flavin (MNXM729101; seedM:cpd11630), C12H9N4O2*, charge 0, SMILES [*]N1C2=CC(C)=C(C)C=C2N=C2C(=O)NC(=O)N=C21
- H2O (WATER; mnx:WATER), H2O, charge 0, SMILES [H]O[H]
- Reduced flavin (MNXM728242; seedM:cpd21035), C12H11N4O2*, charge 0, SMILES [*]N1C2=CC(C)=C(C)C=C2NC2C(=O)NC(=O)N=C21
- (S)-cis-N-methylcanadine (MNXM732956; chebi:50540), C21H24NO4, charge 1, SMILES COC1=CC=C2C[C@H]3C4=CC5=C(C=C4CC[N@@+]3(C)CC2=C1OC)OCO5
- O2 (MNXM735438; chebi:15379), O2, charge 0, SMILES O=O
EC numbers: 1.14.14.fj

The same reaction in each source database:
- ModelSEED rxn48380: O2 + (S)-N-Methylcanadine + Reduced flavin = H2O + H+ + Flavin + (S)-1-hydroxy-N-methylcanadine
